Candidate Homo sapiens genes, from OCR of the figure and alias matching: PTEN, MAF, CCNB1, NEK2, APC, SPARC, CDC20, MCM3, CDKN1A

Caption: 8 statistically significant inter-signature connections were identified relating 6 of the ten signatures [inset] based on genetic overlap (common genes between signatures) after adjusting for the varying background of genes of the different expression platforms (adjusted p<5%; cumulative hypergeometric distribution). The maximum number of inter-signature connections for a single signature was 3. Signatures for lung and bone metastasis formed a separate unconnected network. Genetic overlap network did not provide inherent mechanistic information. Gene Ontology enrichment identified proliferation pathway markers were strongly associated with increased histologic grade as well as a worsened prognosis. Panel B. Inherent mechanistic and statistical overlap of genetic signature based on “breast cancer context”-constrained molecular interaction networks: 16 statistically significant inter-signature connections were identified relating 8 of the ten signatures [inset] based on “breast cancer context”-driven network genes that mechanistically anchor the signature overlap (red shapes). The Bonferroni adjusted pvalue for the number of relationships to a single gene-network ≤ 0.05 (for the entire network p<0.01). The maximum number of inter-signature connections for a single signature was 5. Noteworthy, the inflammatory breast cancer did not significantly interact or overlap with the rest of the network. Legend: Red circles indicate genes derived from the expression signatures. Triangles represent genes derived from the breast cancer context-driven network. Red hexagons are genes common to both expression signatures and the breast cancer context-driven network. Squares indicate phenotype of gene signatures. Thin grey edges related genes to their respective gene signature (squares, Panels A and B) and indentify any protein interactions in Panel A (no statistics), and only significant gene interactions in Panel B (adjusted pvalues<5%, Methods, SPAN[,,]). Thick blue edges of insets represent “inferred” statistical relationships between genes signatures. Colors represent the following: red indicate genes from the breast cancer context-driven gene set; black indicates genes significantly associated with more than one gene signature (more than one phenotype); the remaining colors indicate separate signatures. Thus, a red hexagon indicates a gene found both in a signature as well as in a breast cancer mechanism gene. Insets contain graphic representations of statistically significant inter-signature connections.
Paper: Protein Interaction Network Underpins Concordant Prognosis Among Heterogeneous Breast Cancer Signatures. James Chen, et al. J Biomed Inform. ;43(3):385-396. PMC2878851, Figure 1
Pathway figure: Protein Interaction Network Underpins Concordant Prognosis Among Heterogeneous Breast Cancer Signatures
